MNXR171617: GTP:3'-dephospho-CoA 3'-phosphotransferase

Reaction: GDP + H(+) + CoA = GTP + 3'-dephospho-CoA
Mass and charge balanced.
EC numbers: 2.7.1.237 (GTP-dependent dephospho-CoA kinase)

The same reaction in each source database:
- KEGG R12608 (GTP:3'-dephospho-CoA 3'-phosphotransferase): GTP + Dephospho-CoA <=> GDP + CoA
- MetaCyc RXN-22912: 3'-dephospho-CoA + GTP => coenzyme A + GDP + H+
- Rhea 61156: 3'-dephospho-CoA + GTP = GDP + CoA + H(+)
